Organism: Homo sapiens
EC: 3.1.3.86

Reactions catalysed
PIP3(16:0/18:1(9Z)) + Water => PIP2(16:0/18:1(9Z)) + Phosphate
PIP2[4,5](16:0|18:1(9z)) + Water => PIP[4](16:0|18:1(9z)) + Phosphate
PIP2[4,5](16:0|18:1(9z)) + Water => PIP[5'](16:0/18:1(9Z)) + Phosphate
PIP2[4,5](16:0/18:1(9Z))  + Water => PIP[4'](16:0/18:1(9Z)) + Phosphate
PIP2[4,5](16:0/18:1(9Z))  + Water => PIP[5'](16:0/18:1(9Z)) + Phosphate

Function
Phosphatidylinositol (PtdIns) phosphatase that specifically hydrolyzes the 5-phosphate of phosphatidylinositol-3,4,5-trisphosphate (PtdIns(3,4,5)P3) to produce PtdIns(3,4)P2, thereby negatively regulating the PI3K (phosphoinositide 3-kinase) pathways. Acts as a negative regulator of B-cell antigen receptor signaling. Mediates signaling from the FC-gamma-RIIB receptor (FCGR2B), playing a central role in terminating signal transduction from activating immune/hematopoietic cell receptor systems. Acts as a negative regulator of myeloid cell proliferation/survival and chemotaxis, mast cell degranulation, immune cells homeostasis, integrin alpha-IIb/beta-3 signaling in platelets and JNK signaling in B-cells. Regulates proliferation of osteoclast precursors, macrophage programming, phagocytosis and activation and is required for endotoxin tolerance. Involved in the control of cell-cell junctions, CD32a signaling in neutrophils and modulation of EGF-induced phospholipase C activity. Key regulator of neutrophil migration, by governing the formation of the leading edge and polarization required for chemotaxis. Modulates FCGR3/CD16-mediated cytotoxicity in NK cells. Mediates the activin/TGF-beta-induced apoptosis through its Smad-dependent expression. May also hydrolyze PtdIns(1,3,4,5)P4, and could thus affect the levels of the higher inositol polyphosphates like InsP6.

Enzyme or complex: Phosphatidylinositol 3,4,5-trisphosphate 5-phosphatase 1 (INPP5D, UniProt Q92835)